Pathway figure: Flow diagram of metabolic intermediates in purine biosynthesis
Paper: Transcriptome Analysis of Escherichia coli during dGTP Starvation. Mark Itsko, et al. J Bacteriol. 2016 Jun 1;198(11):1631-1644. PMC4959288, F4

Caption: Flow diagram of metabolic intermediates in purine biosynthesis. Green arrows indicate the enzymatic steps for turnover of the guanine moiety (labeled in red) within the guanine nucleotide pools, with the thick arrow indicating the elevated levels of dGTP triphosphohydrolase (dgt up-promoter allele in the optA1 strain). Also indicated in green is the Hpt-mediated salvage of hypoxanthine (Hx) to yield IMP. The blue arrows represent the mainstream de novo purine biosynthesis pathway, as well as its interconnections with histidine biosynthesis (from ATP and P-Rib-PP), resulting in AICAR production, and with thiamine biosynthesis (TPP) from the intermediate AIR. The red dashed line indicates the repressive effect of accumulated guanine (Gua) on the PurR-controlled genes (in the optA1 gpt strain). dgt, dGTP triphosphohydrolase gene; deoD, purine nucleoside phosphorylase gene; gpt, guanine phosphoribosyltransferase gene; hpt, hypoxanthine phosphoribosyltransferase gene; purR, purine repressor gene (encodes the transcription factor controlling de novo synthesis of purine nucleotides); Gua, guanine; Hx, hypoxanthine; G-dRib, deoxyguanosine; P-Rib-PP, 5′-phosphoribosyl-1-pyrophosphate (PRPP); AIR, 5′-aminoimidazole ribonucleotide; THZ-P, 4-methyl-5(β-hydroxyethyl)thiazol phosphate; HM-PP, 4-amino-5-hydroxymethyl-2-methylpyrimidine pyrophosphate; TPP, thiamine pyrophosphate; AICAR, 5-aminoimidazole-4-carboxamide ribonucleotide; PRFAR, phosphoribosyl formimino-5 aminoimidazol-4-carboxamide; His, histidine. The red cross indicates the lack of Gpt activity in the gpt deletion strain.
